L-carnitine biosynthesis (MetaCyc pathway; reactions matched in BKMS-react)

- trimethyllysine dioxygenase (EC 1.14.11.8) [Homo sapiens TMLHE; Mus musculus Tmlhe]: N6,N6,N6-trimethyl-L-lysine + 2-oxoglutarate + O2 = 3-hydroxy-N6,N6,N6-trimethyl-L-lysine + succinate + CO2
   note: natural substrates
   ids: MetaCyc TRIMETHYLLYSINE-DIOXYGENASE-RXN; BRENDA BS2718
- gamma-butyrobetaine dioxygenase (EC 1.14.11.1) [Homo sapiens BBOX1; Mus musculus Bbox1]: 4-trimethylammoniobutanoate + 2-oxoglutarate + O2 = 3-hydroxy-4-trimethylammoniobutanoate + succinate + CO2
   note: natural substrates
   ids: KEGG R02397; MetaCyc 1.14.11.1-RXN; SABIO-RK 2337,6990; BRENDA BR40459
- no enzyme assigned: 3-hydroxy-N6,N6,N6-trimethyl-L-lysine = 4-trimethylammoniobutanal + glycine
   note: natural substrates
   ids: MetaCyc RXN-9896
- aldehyde dehydrogenase (NAD+) (EC 1.2.1.3) [Homo sapiens ALDH1A1, ALDH1B1, ALDH3A2, ALDH3B2, ALDH7A1, ALDH9A1, ALDH2; Mus musculus Aldh1a1, Aldh1a7, Aldh1b1, Aldh3a2, Aldh3b2, Aldh3b3, Aldh7a1, Aldh9a1, Aldh2; Saccharomyces cerevisiae S288C ALD2, ALD3, HFD1; Arabidopsis thaliana ALDH22A1, ALDH2B4, ALDH2B7, ALDH2C4, ALDH3F1, ALDH3H1, ALDH3I1, ALDH7B4; Bacillus subtilis subsp. subtilis str. 168 ywdH, aldX, dhaS, aldY]; 4-trimethylammoniobutyraldehyde dehydrogenase (EC 1.2.1.47) [Homo sapiens ALDH9A1; Mus musculus Aldh9a1; Arabidopsis thaliana ALDH10A8, ALDH10A9]; betaine-aldehyde dehydrogenase (EC 1.2.1.8) [Homo sapiens ALDH7A1; Mus musculus Aldh7a1; Escherichia coli K-12 betA, betB; Arabidopsis thaliana ALDH10A8, ALDH10A9; Bacillus subtilis subsp. subtilis str. 168 gbsA]: 4-trimethylammoniobutanal + NAD+ + H2O = 4-trimethylammoniobutanoate + NADH + 2 H+
   note: natural substrates
   ids: KEGG R03283; MetaCyc 1.2.1.47-RXN; SABIO-RK 3102; BRENDA BR29407
Gene names in square brackets are Swiss-Prot proteins with that EC number.